Category: C2 and WW domain containing
Organism: Homo sapiens
Source: HGNC, mainclass

Members (4):
- WWC1, WWC2, WWP1, WWP2